L-gulonate degradation

Organisms with evidence: Halomonas elongata
Source: MetaCyc

Reactions in order:
1. L-gulonate + NAD+ => D-fructuronate + NADH + H+ (EC 1.1.1.380; RXN-15920)
   enzyme: L-gulonate 5-dehydrogenase [Halomonas elongata], encoded by GulDH (E1V4Y1)

Genes (1): GulDH

Identifier: PWY-7566
Pathway class: Uronic Acid Degradation
Expected taxonomic range: Bacteria
